Core innate immune signaling pathways regulating neuroimmune crosstalk in Drosophila melanogaster
Immune crosstalk in Alzheimer’s and Parkinson’s disease: insights from Drosophila models into the brain–peripheral immune axis. Faiza Parvez, et al. Front Immunol. 2026 Jan 27;17(NA). PMC12886030, F1

Core innate immune signaling pathways regulating neuroimmune crosstalk in Drosophila melanogaster. This schematic illustrates the major conserved innate immune signaling pathways involved in neuroimmune regulation in Drosophila melanogaster. The NF-κB pathways include the Toll pathway, activated primarily by Gram-positive bacteria and fungi via Spaetzle–Toll–Pelle signaling leading to Dorsal/Dif nuclear translocation, and the Imd pathway, activated by Gram-negative bacteria and damage-associated molecular patterns (DAMPs) through PGRP-LC/LE, Imd, FADD, and Dredd, culminating in Relish activation and antimicrobial peptide (AMP) expression. The JAK/STAT pathway, triggered by immune stress and tissue damage, is activated by Unpaired (Upd) cytokines binding to the Domeless receptor, leading to Hopscotch-mediated phosphorylation of STAT92E and transcriptional programs regulating tissue regeneration, hematopoiesis, and systemic immune homeostasis. In parallel, stress-response kinase pathways, including JNK and p38 MAPK, respond to cellular damage, oxidative stress, osmotic stress, and inflammatory cues. JNK signaling via Eiger–Wengen/Grindelwald receptors and the TAK1–Hep–Basket cascade regulates apoptosis, cytokine production, and glial remodeling, while the p38 MAPK pathway (D-MEKK1–MKK3/6–p38a/b) promotes stress adaptation and immune gene expression. Collectively, these pathways integrate central nervous system and peripheral immune signals, forming the molecular backbone of brain–peripheral immune crosstalk that influences neuroinflammation, glial activation, and neurodegeneration

Automatic matches of the figure's words to Drosophila melanogaster gene names (unchecked): imd, cue, PGRP-LC, egr, grnd, Tak1, slpr, Fadd, Dredd, Dif, Jra, kay
